paraspeckles
Organism: Homo sapiens
Source: HumanCellMap, localization

Members (72):
AKAP8, CCAR1, CCAR2, CELF1, CELF2, CPSF7, DAZAP1, DDX17, DDX5, DHX9, ELAVL1, EWSR1, FUBP1, FUBP3, FUS, HNRNPA0, HNRNPA1L2, HNRNPA2B1, HNRNPA3, HNRNPAB, HNRNPC, HNRNPD, HNRNPDL, HNRNPF, HNRNPH1, HNRNPH2, HNRNPH3, HNRNPK, HNRNPL, HNRNPM, HNRNPR, HNRNPU, HNRNPUL1, ILF3, KHDRBS1, KHSRP, LARP7, MATR3, MBNL1, MEPCE, MYEF2, NCOA5, NONO, PSPC1, PTBP1, PTBP2, QKI, RALY, RAVER1, RAVER2
RBFOX2, RBM12, RBM14, RBM15B, RBM20, RBM22, RBM33, RBM6, RBM7, RBMX, SF1, SFPQ, SRSF9, STRBP, SYNCRIP, TAF15, TARDBP, WDR33, XRN2, YLPM1, ZFR, ZNF326